MNXR108862: pregna-4,9(11)-diene-3,20-dione,hydrogen-donor:oxygen oxidoreductase (9-epoxidizing)

Reaction: Reduced acceptor + O2 + Pregna-4,9(11)-diene-3,20-dione = 9,11alpha-epoxypregn-4-ene-3,20-dione + Acceptor + H2O
Not balanced or not checked.
Compounds:
- Reduced acceptor (MNXM1102419; keggC:C00030)
- O2 (MNXM735438; chebi:15379), O2, charge 0, SMILES O=O
- Pregna-4,9(11)-diene-3,20-dione (MNXM735598; keggC:C04084), C21H28O2, charge 0, SMILES CC(=O)C1CCC2C3CCC4=CC(=O)CC[C@]4(C)C3=CC[C@]12C
- 9,11alpha-epoxypregn-4-ene-3,20-dione (MNXM3888; chebi:17206), C21H28O3, charge 0, SMILES CC(=O)[C@H]1CC[C@H]2[C@@H]3CCC4=CC(=O)CC[C@]4(C)[C@]34O[C@@H]4C[C@]12C
- Acceptor (MNXM8975; keggC:C00028)
- H2O (WATER; mnx:WATER), H2O, charge 0, SMILES [H]O[H]
EC numbers: 1.14.99.24 (steroid 9alpha-monooxygenase)

The same reaction in each source database:
- KEGG R04392 (pregna-4,9(11)-diene-3,20-dione,hydrogen-donor:oxygen oxidoreductase (9-epoxidizing)): Pregna-4,9(11)-diene-3,20-dione + Reduced acceptor + Oxygen <=> 9,11alpha-Epoxypregn-4-ene-3,20-dione + Acceptor + H2O
